# secretory phospholipase A2
KEGG ortholog K01047
Symbol: PLA2G, SPLA2
EC: 3.1.1.4

[Reactions catalysed]
  Phosphatidylcholine + H2O <=> 1-Acyl-sn-glycero-3-phosphocholine + Fatty acid (R01315)
  Phosphatidylcholine + H2O <=> 1-Acyl-sn-glycero-3-phosphocholine + Arachidonate (R01317)
  Phosphatidylethanolamine + H2O <=> 1-Acyl-sn-glycero-3-phosphoethanolamine + Fatty acid (R02053)
  Phosphatidylcholine + H2O <=> 1-Acyl-sn-glycero-3-phosphocholine + Linoleate (R07064)
  O-1-Alk-1-enyl-2-acyl-sn-glycero-3-phosphoethanolamine + H2O <=> 1-(1-Alkenyl)-sn-glycero-3-phosphoethanolamine + Carboxylate (R07379)
  1-Radyl-2-acyl-sn-glycero-3-phosphocholine + H2O <=> 1-Organyl-2-lyso-sn-glycero-3-phosphocholine + Carboxylate (R07387)
  Phosphatidylcholine + H2O <=> 1-Acyl-sn-glycero-3-phosphocholine + (9Z,12Z,15Z)-Octadecatrienoic acid (R07859)

[Pathways]
  Glycerophospholipid metabolism (map00564)
  Ether lipid metabolism (map00565)
  Arachidonic acid metabolism (map00590)
  Linoleic acid metabolism (map00591)
  alpha-Linolenic acid metabolism (map00592)
  Metabolic pathways (map01100)
  Biosynthesis of secondary metabolites (map01110)
  Ras signaling pathway (map04014)
  Vascular smooth muscle contraction (map04270)
  Pancreatic secretion (map04972)
  Fat digestion and absorption (map04975)

[Diseases]
  Fleck retina, familial benign (H02440)

[Functional classification]
  KEGG Orthology (KO) > Brite Hierarchies > Protein families: genetic information processing > Chromosome and associated proteins
  Enzymes > 3. Hydrolases > 3.1  Acting on ester bonds > 3.1.1  Carboxylic-ester hydrolases > 3.1.1.4  phospholipase A2
  Chromosome and associated proteins > Eukaryotic type > Centrosome formation proteins > Centriole proteins

[Genes in model organisms]
  Homo sapiens (human): PLA2G10BP, PLA2G2D, PLA2G2E, PLA2G2C, PLA2G3, PLA2G1B, PLA2G2A, PLA2G5, PLA2G2F, PLA2G12A, PLA2G10, PLA2G12B
  Mus musculus (house mouse): Pla2g1b, Pla2g2a, Pla2g2c, Pla2g2d, Pla2g5, Pla2g3, Pla2g10, Pla2g2e, Pla2g2f, Pla2g12a, Pla2g12b
  Drosophila melanogaster (fruit fly): sPLA2, CG14507, GIIIspla2, GXIVsPLA2, CG3009, CG30503
  Caenorhabditis elegans (nematode): C03H5.4, C07E3.9
  Arabidopsis thaliana (thale cress): PLA2-ALPHA
  Rattus norvegicus (rat): Pla2g3, Pla2g5, Pla2g10, Pla2g2c, Pla2g1b, Pla2g2a, Pla2g2d, Pla2g2e, Pla2g12a, Pla2g12b, Pla2g2f
  Danio rerio (zebrafish): proca1, pla2g12a, pla2g12b, pla2g10, pla2g1b, pla2g3
  Oryza sativa japonica (Japanese rice): OsJ_12288

[Cross-references]
  GO: 0004623

[References]
  Chen J et al. Cloning and recombinant expression of a novel human low molecular weight Ca(2+)-dependent phospholipase A2. J Biol Chem 269:2365-8 (1994) PMID:8300559
  Ishizaki J et al. Cloning and characterization of novel mouse and human secretory phospholipase A(2)s. J Biol Chem 274:24973-9 (1999) doi:10.1074/jbc.274.35.24973
  Suzuki N et al. Structures, enzymatic properties, and expression of novel human and mouse secretory phospholipase A(2)s. J Biol Chem 275:5785-93 (2000) doi:10.1074/jbc.275.8.5785
  Burke JE and Dennis EA. Phospholipase A2 biochemistry. Cardiovasc Drugs Ther 23:49-59 (2009) doi:10.1007/s10557-008-6132-9
  Farooqui AA and Horrocks LA. Brain phospholipases A2: a perspective on the history. Prostaglandins Leukot Essent Fatty Acids 71:161-9 (2004) doi:10.1016/j.plefa.2004.03.004
  Kudo I and Murakami M. Phospholipase A2 enzymes. Prostaglandins Other Lipid Mediat 68-69:3-58 (2002) doi:10.1016/S0090-6980(02)00020-5
  Schaloske RH and Dennis EA. The phospholipase A2 superfamily and its group numbering system. Biochim Biophys Acta 1761:1246-59 (2006) doi:10.1016/j.bbalip.2006.07.011
